Regulon: LtbR regulon
Species: Nocardioides sp. JS614
Database: RegPrecise 3
Biological process: Leucine biosynthesis
Regulator family: IclR
Regulator locus tag: Noca_3299
Regulog: LtbR - Frankineae/Propionibacterineae/Pseudonocardiaceae
Regulator type: Transcription factor
Regulation mode: repressor
Size: 3 genes in 2 operons
Method: comparative genomics reconstruction; positions are relative to the first gene's start codon

Regulated operons:
Operon ltbR
  Site: CATCCCATGATCTGAGACG at -32 (score 5.1)
  ltbR (Noca_3299): Leucine biosynthesis transcriptional regulator LtbR, IclR family
Operon leuC-leuD
  Site: CGTCTCAGATCATGGGATG at -99 (score 5.1)
  leuC (Noca_3298): 3-isopropylmalate dehydratase large subunit (EC 4.2.1.33)
  leuD (Noca_3297): 3-isopropylmalate dehydratase small subunit (EC 4.2.1.33)
